EC 1.3.99.39: carotenoid phi-ring synthase (BRENDA)
Reaction: carotenoid beta-end group + 2 acceptor = carotenoid phi-end group + 2 reduced acceptor
Class: Oxidoreductases > Acting on the CH-CH group of donors > With unknown physiological acceptors
Synonyms: crtU, CT0323, gamma-carotene desaturase
KEGG pathways: Biosynthesis of secondary metabolites; Carotenoid biosynthesis
MetaCyc pathways: chlorobactene biosynthesis; isorenieratene biosynthesis I (actinobacteria); isorenieratene biosynthesis II (Chlorobiaceae)

Protein in Chlorobaculum tepidum: crtU (Q8KFK3) [Frigaard 2004]
Substrates and products in Chlorobaculum tepidum: gamma-carotene + 2 acceptor -> chlorobactene + 2 reduced acceptor [Frigaard 2004]
Function in Chlorobaculum tepidum: physiological function (a CrtU mutant accumulates gamma-carotene. The growth rates of the mutant strain shows no significant deviation from the wild-type growth rate at any light intensity) [Frigaard 2004]
Names used in Chlorobaculum tepidum: crtU [Frigaard 2004]; CT0323 [Frigaard 2004]; gamma-carotene desaturase [Frigaard 2004]

Protein in Brevibacterium linens: crtU (Q9KK80) [Tao 2006]
Substrates and products in Brevibacterium linens: gamma-carotene + 2 acceptor -> chlorobactene + 2 reduced acceptor [Tao 2006]
Cloning in Brevibacterium linens: expression in Rhodococcus erythropolis [Tao 2006]
Application in Brevibacterium linens: synthesis (expression of CrtU in the beta-carotene ketolase (crtO) knockout Rhodococcus erythropolis host produces higher purity chlorobactene than expression in the wild-type Rhodococcus host. Yeast extract medium supplemented with fructose gives the highest total yield of chlorobactene. In a 10-l fermentor, about 18 mg of chlorobactene is produced) [Tao 2006]
Names used in Brevibacterium linens: crtU [Tao 2006]

Protein in Streptomyces griseus: studied in [Kruegel 1999]
Natural substrates and products in Streptomyces griseus: beta-carotene + 2 acceptor -> beta-isorenieratene + 2 reduced acceptor [Kruegel 1999]; beta-isorenieratene + 2 acceptor -> isorenieratene + 2 reduced acceptor [Kruegel 1999]
Substrates and products in Streptomyces griseus: enzyme is responsible for the conversion of beta-carotene via beta-isorenieratene to isorenieratene by a desaturation/methyltransferation mechanism. Upon introduction of two additional double bonds leading to amortization of the ionone ring, one of the methyl groups of C-1 (and also 1' at the other side) is lost and transferred to position 2 [Kruegel 1999]
Names used in Streptomyces griseus: crtU [Kruegel 1999]

Protein in Mycolicibacterium aurum: crtU (Q9K562) [Viveiros 2000]
Substrates and products in Mycolicibacterium aurum: beta-carotene + 2 acceptor -> isoneriatene + 2 reduced acceptor [Viveiros 2000]
Function in Mycolicibacterium aurum: physiological function (expression of CrtU in Mycobacterium marinum, a beta-carotene accumulator gives rise to isoneriatene) [Viveiros 2000]
Names used in Mycolicibacterium aurum: crtU [Viveiros 2000]

Protein in Desulfuromonas acetoxidans / Desulfuromonas acetoxidans K3: studied in [Moshier 1973]
Substrates and products in Desulfuromonas acetoxidans / Desulfuromonas acetoxidans K3: gamma-carotene + 2 acceptor -> chlorobactene + 2 reduced acceptor [Moshier 1973]

Protein in Mycolicibacterium aurum A+: crtU (Q9K562) [Viveiros 2000]
Substrates and products in Mycolicibacterium aurum A+: beta-carotene + 2 acceptor -> isoneriatene + 2 reduced acceptor [Viveiros 2000]

Protein in Chlorobaculum tepidum DSM 12025: crtU (Q8KFK3) [Frigaard 2004]
Substrates and products in Chlorobaculum tepidum DSM 12025: gamma-carotene + 2 acceptor -> chlorobactene + 2 reduced acceptor [Frigaard 2004]

References:
[Tao 2006] Tao, L.; Wagner, L.; Rouvière, P.; Cheng, Q. Metabolic engineering for synthesis of aryl carotenoids in Rhodococcus (2006), Appl. Microbiol. Biotechnol., 70, 222-228 .
[Moshier 1973] Moshier, S.; Chapman, D. Biosynthetic studies on aromatic carotenoids. Biosynthesis of chlorobactene (1973), Biochem. J., 136, 395-404 .
[Kruegel 1999] Kruegel, H.; Krubasik, P.; Weber, K.; Saluz, H.; Sandmann, G. Functional analysis of genes from Streptomyces griseus involved in the synthesis of isorenieratene, a carotenoid with aromatic end groups, revealed a novel type of carotenoid desaturase (1999), Biochim. Biophys. Acta, 1439, 57-64 .
[Viveiros 2000] Viveiros, M.; Krubasik, P.; Sandmann, G.; Houssaini-Iraqui, M. Structural and functional analysis of the gene cluster encoding carotenoid biosynthesis in Mycobacterium aurum A+ (2000), FEMS Microbiol. Lett., 187, 95-101 .
[Frigaard 2004] Frigaard, N.; Maresca, J.; Yunker, C.; Jones, A.; Bryant, D. Genetic manipulation of carotenoid biosynthesis in the green sulfur bacterium Chlorobium tepidum (2004), J. Bacteriol., 186, 5210-5220 .